Pathway: photosynthesis
Organism: Nicotiana tabacum (Common tobacco)

Class: Energy metabolism

Member: Ferredoxin--NADP reductase, root-type isozyme, chloroplastic, UniProt O04397, EC 1.18.1.2
  2 reduced [2Fe-2S]-[ferredoxin] + NADP(+) + H(+) = 2 oxidized [2Fe-2S]-[ferredoxin] + NADPH [RHEA:20125]
  Cofactors: FAD
  Location: Plastid, chloroplast
  Function: May play a key role in regulating the relative amounts of cyclic and non-cyclic electron flow to meet the demands of the plant for ATP and reducing power. Is involved in nitrate assimilation.
Member: Ferredoxin--NADP reductase, leaf-type isozyme, chloroplastic, gene PETH, UniProt O04977, EC 1.18.1.2
  2 reduced [2Fe-2S]-[ferredoxin] + NADP(+) + H(+) = 2 oxidized [2Fe-2S]-[ferredoxin] + NADPH [RHEA:20125]
  Cofactors: FAD
  Location: Plastid, chloroplast stroma. Plastid, chloroplast thylakoid membrane; Peripheral membrane protein; Stromal side
